One subsystem of iAM_Pb448, a genome-scale metabolic model of Plasmodium berghei: 9 reactions and 29 genes.
The model file names no subsystems; reactions are grouped by the subsystem or pathway that their identifiers have in BiGG, VMH, KEGG or MetaCyc, so a group may be only a fragment of its pathway.

1. Cytochromecoxidase,mitochondrialComplexIV, EC 1.9.3.1
   4 Ferrocytochrome C [mitochondria] + 8 H+ [mitochondria] + O2 [mitochondria] -> 4 Ferricytochrome c [mitochondria] + 2 H2O [mitochondria] + 4 H+ [cytosol]
   Genes: PBANKA_101380 and PBANKA_082860 and PBANKA_082880 and PBANKA_113770 and PBANKA_MIT01800 and PBANKA_MIT01100 and PBANKA_130090 and PBANKA_120870

2. NADH:ubiquinone oxidoreductase Complex I
   H+ + NADH + Ubiquinone-8 -> NAD+ + Ubiquinol-8  (mitochondria)
   Genes: PBANKA_081600

3. Inorganic diphosphatase
   H2O + Diphosphate -> H+ + 2 Phosphate  (chloroplast)
   Genes: PBANKA_041410 or PBANKA_132050 or PBANKA_144980

4. Inorganic diphosphatase, EC 3.6.1.1
   H2O + Diphosphate -> H+ + 2 Phosphate  (mitochondria)
   Genes: PBANKA_041410 or PBANKA_144980 or PBANKA_132050

5. Thioredoxin reductase (NADPH), EC 1.8.1.9, 1.6.4.5
   H+ + NADPH + Oxidized thioredoxin -> NADP+ + Reduced thioredoxin  (cytosol)
   Genes: (PBANKA_082470 or PBANKA_102340) and (PBANKA_132090 or PBANKA_082630)

6. ATP synthase (four protons for one ATP), EC 3.6.3.14
   ADP [mitochondria] + 4 H+ [cytosol] + Phosphate [mitochondria] -> ATP [mitochondria] + H2O [mitochondria] + 3 H+ [mitochondria]
   Genes: PBANKA_080350 and PBANKA_140980 and PBANKA_145030 and PBANKA_031380 and PBANKA_140850 and PBANKA_090140 and PBANKA_142180 and PBANKA_080130 and PBANKA_120400

7. Fumarate reductase, EC 1.3.5.1
   FADH2 + Fumarate -> FAD + Succinate  (mitochondria)
   Genes: PBANKA_051820 and PBANKA_142880 and PBANKA_010940

8. Polyphosphate kinase
   ATP + Phosphate <-> ADP + Diphosphate  (cytosol)
   Genes: PBANKA_144490

9. Polyphosphate kinase
   ATP + Diphosphate <-> ADP + Inorganic triphosphate  (cytosol)
   Genes: PBANKA_144490

Genes: PBANKA_101380, PBANKA_082860, PBANKA_082880, PBANKA_113770, PBANKA_MIT01800, PBANKA_MIT01100, PBANKA_130090, PBANKA_120870, PBANKA_081600, PBANKA_041410, PBANKA_132050, PBANKA_144980, PBANKA_082470, PBANKA_102340, PBANKA_132090, PBANKA_082630, PBANKA_080350, PBANKA_140980, PBANKA_145030, PBANKA_031380, PBANKA_140850, PBANKA_090140, PBANKA_142180, PBANKA_080130, PBANKA_120400, PBANKA_051820, PBANKA_142880, PBANKA_010940, PBANKA_144490

Subsystem: Oxidative Phosphorylation